# LSP4-2022
Type: synthetic organic

Targets:
- mGlu4 receptor [GRM4] (agonist, selective; pEC50 7.0; human; PMID 22223752)
- mGlu6 receptor [GRM6] (agonist; pEC50 5.4; human; PMID 22223752)
- mGlu7 receptor [GRM7] (agonist; pEC50 4.9; human; PMID 22223752)